# Nucleosome, variant H3.1-H2A.2-H2B.1
Organism: Homo sapiens
Complex Portal accession: CPX-2556
Assembly: Heterooctamer

Nucleosomes wrap and compact DNA into chromatin, limiting DNA accessibility to the cellular machineries which require DNA as a template. Histones thereby play a central role in transcription regulation, DNA repair, DNA replication and chromosomal stability.

Properties: 1.65 tight superhelical turns of 147 base pairs of DNA are wrapped around a histone octamer to form the nucleosome core. The H3-H4 heterodimers pair to form a tetramer through interactions of a four-helix bundle (alpha2 and alpha3 of H3 from each dimer). The association of this (H3-H4)2 tetramer with DNA is the first step in nucleosome assembly. Each H2A-H2B heterodimer binds to the (H3-H4)2 tetramer via another, homologous, four-helix bundle (alpha2 and alpha3 from both H2B and H4), joining the H2B and H4 histone folds.

Gene Ontology: chromatin organization (GO:0006325); nucleosome (GO:0000786)

Components:
- double-stranded DNA (CHEBI:4705), 1 copy
- H2AC4 (Histone H2A type 1-B/E, UniProt P04908), 2 copies
- H2BC11 (Histone H2B type 1-J, UniProt P06899), 2 copies
- H4C1 (Histone H4, UniProt P62805), 2 copies
- H3C1 (Histone H3.1, UniProt P68431), 2 copies

Evidence: physical interaction evidence used in manual assertion (ECO:0000353); wwpdb:3azh
References: PMID 21812398